Transport, Glycosomal in Cricetulus griseus
Subsystem of iCHOv1_DG44, a genome-scale metabolic model of Cricetulus griseus. It holds 2 reactions.
The model file names no subsystems; reactions are grouped by the subsystem or pathway that their identifiers have in BiGG, VMH, KEGG or MetaCyc, so a group may be only a fragment of its pathway.

reaction | equation | compartment | EC | gene rule | PMID
MAL_Ltx: Transport reaction for malate | L-Malate [peroxisome/glyoxysome] <-> L-Malate [cytosol] | several | - | - | -
PItx: Phosphate transporter, peroxisome | Phosphate [cytosol] <-> Phosphate [peroxisome/glyoxysome] | several | - | - | -